Regulated entity: ALYREF
Type: protein
Organism: Homo sapiens
Identifier: Q86V81
Protein name: THO complex subunit 4

Curated causal relations that act on it:
1. AKT (protein family: AKT1, AKT2, AKT3) up-regulates ALYREF by phosphorylation at Thr219 (GGGTRRGtRGGARGR).
  Evidence (PMID 18562279; Homo sapiens): Nuclear akt directly binds aly and phosphorylates it on the t219 residue. gfp-aly t219d displayed comparable activity to gfp control and wild-type aly, indicating that aly phosphorylation by akt is sufficient to enhance mrna export.
2. AKT1 (RAC-alpha serine/threonine-protein kinase) up-regulates ALYREF by phosphorylation at Thr219 (GGGTRRGtRGGARGR).
  Evidence (PMID 18562279; Homo sapiens): Nuclear akt directly binds aly and phosphorylates it on the t219 residue. gfp-aly t219d displayed comparable activity to gfp control and wild-type aly, indicating that aly phosphorylation by akt is sufficient to enhance mrna export.